# sacT regulon

Organism: Bacillus subtilis 168
Source: SubtiWiki

transcriptional antiterminator

Activated targets (3):
Operon sacP-sacA-ywdA
  - sacP (BSU_38050), sucrose-specific PTS permease, EIIBC component: antitermination
  - sacA (BSU_38040), phosphosucrase: antitermination
  - ywdA (BSU_38030), unknown: antitermination

Regulator gene: transcriptional antiterminator of sacAP expression
Function: regulation of sucrose utilization
Locus: BSU_38070
